Signaling by Hedgehog

Organism: Homo sapiens
Source: Reactome R-HSA-5358351

Parent pathway: Signaling Pathways
Sub-pathways:
- Hedgehog 'on' state
- Hedgehog ligand biogenesis
- Hedgehog 'off' state

Hedgehog (Hh) is a secreted morphogen that regulates developmental processes in vertebrates including limb bud formation, neural tube patterning, cell growth and differentiation (reviewed in Hui and Angers, 2011). Hh signaling also contributes to stem cell homeostasis in adult tissues. Downregulation of Hh signaling can lead to neonatal abnormalities, while upregulation of signaling is associated with the development of various cancers (Beachy et al, 2004; Jiang and Hui, 2008; Hui and Angers, 2011).
Hh signaling is switched between 'off' and an 'on' states to differentially regulate an intracellular signaling cascade that targets the Gli transcription factors. In the absence of Hh ligand, cytosolic Gli proteins are cleaved to yield a truncated form that translocates into the nucleus and represses target gene transcription. Binding of Hh to the Patched (PTC) receptor on the cell surface stabilizes the Gli proteins in their full-length transcriptional activator form, stimulating Hh-dependent gene expression (reviewed in Hui and Angers, 2011; Briscoe and Therond, 2013).
PMID: 19081070, 15549094, 23719536, 21801010

Members (sub-pathways included) (124): ADAM17, ADCY1, ADCY10, ADCY2, ADCY3, ADCY4, ADCY5, ADCY6, ADCY7, ADCY8, ADCY9, ADRM1, ARRB1, ARRB2, BOC, BTRC, CDC73, CDON, CSNK1A1, CUL1, CUL3, DERL2, DHH, DISP2, DRC4, DYNC2H1, DZIP1, EFCAB7, ERLEC1, EVC, EVC2, FUZ, GAS1, GLI1, GLI2, GLI3, GNAS, GPC5, GPR161, GRK2, GSK3B, HHAT, HHIP, IFT122, IFT140, IFT172, IFT52, IFT57, IFT88, IHH, INTU, IQCE, ITCH, KIF3A, KIF7, MKS1, NOTUM, NUMB, OFD1, OS9, P4HB, PRKACA, PRKACB, PRKACG, PRKAR1A, PRKAR1B, PRKAR2A, PRKAR2B, PSMA1, PSMA2, PSMA3, PSMA4, PSMA5, PSMA6, PSMA7, PSMB1, PSMB2, PSMB3, PSMB4, PSMB5, PSMB6, PSMB7, PSMC1, PSMC2, PSMC3, PSMC4, PSMC5, PSMC6, PSMD1, PSMD11, PSMD12, PSMD13, PSMD14, PSMD2, PSMD3, PSMD6, PSMD7, PSMD8, PTCH1, PTCH2, RBX1, RPGRIP1L, RPS27A, SCUBE2, SEL1L, SEM1, SHH, SKP1, SMO, SMURF1, SMURF2, SPOP, SPOPL, SUFU, SYVN1, TTC21B, TULP3, UBA52, UBB, UBC, ULK3, VCP, WDR19, WDR35